FLC1 (SGD:S000006142)
GO-CAM causal activity model. Organism: Saccharomyces cerevisiae S288C.

Annotated activities:
- FLC1 has FAD transmembrane transporter activity [mutant phenotype: PMID 16717099]
- FLC1 acts in sphingolipid biosynthetic process [genetic interaction: PMID 27462707]
- FLC1 acts in protein folding [mutant phenotype: PMID 16717099]
- FLC1 acts in FAD transport [mutant phenotype: PMID 16717099]
- FLC1 acts in fungal-type cell wall biogenesis [mutant phenotype: PMID 16717099]
Other statements:
- FLC1 (located in cellular bud neck) [high throughput direct assay: PMID 14562095]
- FLC1 (located in endoplasmic reticulum) [direct assay: PMID 16717099]
- FLC1 (located in fungal-type vacuole) [high throughput direct assay: PMID 14562095]